IL1B
Organism: Homo sapiens

Complexes listed under this subunit:
1. IL1B x2 [PDB; PDB:5mvz, PDB:8c3u, PDB:4gai, PDB:8ryk, PDB:8rzb]